A biochemical reaction

Equation:
2-Oxo acid + Acetyl-CoA + H2O <=> 2-Alkylmalic acid + CoA

Compounds:
H2O (C00001, H2O)
CoA (C00010, C21H36N7O16P3S)
Acetyl-CoA (C00024, C23H38N7O17P3S)
2-Oxo acid (C00161, C2HO3R)
2-Alkylmalic acid (C17263, C4H5O5R)

Substrate-product pairs:
CoA / Acetyl-CoA (RC00004)
2-Oxo acid / 2-Alkylmalic acid (RC02340)

Name of this reaction: acetyl-CoA:2-oxo-acid C-acetyltransferase (thioester-hydrolysing, carboxymethyl-forming)
KEGG reaction R08680

Enzymes:
(EC 2.3.3.-)

Comment:
a part of chain-elongation cycle (see R08792)
general reaction (see R08619, R08623, R08627, R08631, R08640 and R08644)
